Caption: The flavonoid biosynthetic pathway in Herba Epimedii. Bold words indicate the key enzymes in flavonoid biosynthesis.
Paper: Transcriptomic and metabolomic analysis reveals the difference between large and small flower taxa of Herba Epimedii during flavonoid accumulation. Weihan Qin, et al. Sci Rep. 2022;12:2762. PMC8854644, F10
Pathway figure: Transcriptomic and metabolomic analysis reveals the difference between large and small flower taxa of Herba Epimedii during flavonoid accumulation
